terpinolene
Homo sapiens, Comparative Toxicogenomics Database, MeSH C027009

Terpinolene results in decreased expression of protein:
- AKT1 (PMID 22740904)

Interactions in context:
- terpinolene inhibits the reaction [ABCB1 protein results in increased uptake of Digoxin] (PMID 16904803)
